Phosphoglycerate kinase (gene PGK, UniProt Q0BVE2, HMDBP13012)

Organism: Granulibacter bethesdensis CGDNIH1
EC: 2.7.2.3
Domains: PGK (PF00162)

Pathways:
Biosynthesis of amino acids (map01230); Biosynthesis of secondary metabolites (map01110); Carbon metabolism (map01200); glycolysis; Glycolysis / Gluconeogenesis (map00010); Microbial metabolism in diverse environments (map01120)

Gene Ontology:
Biological process: glycolysis
Cellular component: cytoplasm
Molecular function: ATP binding; phosphoglycerate kinase activity

References:
PMID 17827295